Polypeptide chain elongation in Pseudomonas fluorescens (strain ATCC BAA-477 / NRRL B-23932 / Pf-5)

Class: Protein biosynthesis

Member: Elongation factor P, gene efp (PFL_4264), UniProt Q4K8S7
  Location: Cytoplasm
  Function: Involved in peptide bond synthesis. Stimulates efficient translation and peptide-bond synthesis on native or reconstituted 70S ribosomes in vitro. Probably functions indirectly by altering the affinity of the ribosome for aminoacyl-tRNA, thus increasing their reactivity as acceptors for peptidyl transferase.
  Evidence for the pathway: by sequence model
